Mir136 (MGI:MGI:2676821)
Organism: Mus musculus
Type: Gene Ontology causal activity model

Annotated activities:
- Mir136 acts causally upstream of or within epigenetic regulation of gene expression [PMID 19126398]